# Pla2g4a, phospholipase A2, group IVA (cytosolic, calcium-dependent) (Mus musculus)

Lipid-related gene in the LIPID MAPS Proteome Database (LMP001082). Gene ID 18783. UniProt P47713.

Synonyms: Pla2g4; cPLA2; cPLA2alpha
Map Location: 1 G1 1 63.51 cM
EC Number: 3.1.1.4
Catalytic Activity: 2-lysophosphatidylcholine + H(2)O = glycerophosphocholine + a carboxylate.
Catalytic Activity: Phosphatidylcholine + H(2)O = 1- acylglycerophosphocholine + a carboxylate.
Enzyme Regulation: Stimulated by agonists such as ATP, EGF, thrombin and bradykinin as well as by cytosolic Ca(2+).
Function: Selectively hydrolyzes arachidonyl phospholipids in the sn-2 position releasing arachidonic acid. Together with its lysophospholipid activity, it is implicated in the initiation of the inflammatory response.
Ptm: Activated by phosphorylation at both Ser-505 and Ser-726. {ECO:0000269 PubMed:10978317, ECO:0000269 PubMed:19144319}.
Similarity: Contains 1 C2 domain. {ECO:0000255 PROSITE- ProRule:PRU00041}.
Similarity: Contains 1 PLA2c domain. {ECO:0000255 PROSITE- ProRule:PRU00555}.
Subcellular Location: Cytoplasm. Cytoplasmic vesicle. Note=Translocates to membrane vesicles in a calcium-dependent fashion.
KEGG pathways: Inflammatory mediator regulation of TRP channels; Oxytocin signaling pathway; Platelet activation; Ras signaling pathway
GO function: calcium-dependent phospholipase A2 activity (IEA); calcium-dependent phospholipid binding (ISS); calcium ion binding (ISS); lysophospholipase activity (IEA); phospholipase A2 activity (IDA)
GO process: arachidonic acid secretion (IDA); cellular response to antibiotic (IDA); icosanoid biosynthetic process (IMP); phospholipid catabolic process (IEA); regulation of cell proliferation (IGI)
GO component: cytoplasmic vesicle (IEA); cytosol (IDA); endoplasmic reticulum (IDA); Golgi apparatus (IDA)
Domains: Acyl transferase/acyl hydrolase/lysophospholipase; C2 domain; Lysophospholipase, catalytic domain